MNXR109873: R05836

Reaction: 3alpha,12alpha-dihydroxy-5beta-chol-6-en-24-oic acid (MNXM5533) = deoxycholate (MNXM738432)
Not balanced or not checked.
Compounds:
- 3alpha,12alpha-dihydroxy-5beta-chol-6-en-24-oic acid (MNXM5533; chebi:73926), C24H38O4, charge 0, SMILES C[C@H](CCC(=O)O)[C@H]1CC[C@H]2[C@@H]3C=C[C@@H]4C[C@H](O)CC[C@]4(C)[C@H]3C[C@H](O)[C@]12C
- deoxycholate (MNXM738432; chebi:23614), C24H39O4, charge -1, SMILES C[C@H](CCC(=O)[O-])[C@H]1CC[C@H]2[C@@H]3CC[C@@H]4C[C@H](O)CC[C@]4(C)[C@H]3C[C@H](O)[C@]12C

The same reaction in each source database:
- KEGG R05836: 3alpha,12alpha-Dihydroxy-5beta-chol-6-enoate + 2 H+ <=> Deoxycholic acid
- ModelSEED rxn04069 (R05836): 2 H+ + 3alpha,12alpha-Dihydroxy-5beta-chol-6-enoate = Deoxycholate
